mitochondrial tRNA modification (GO:0070900 ) (arginine)
GO-CAM causal activity model. Organism: Schizosaccharomyces pombe, Schizosaccharomyces pombe 972h-.
Gene products: SPMITTRNAARG.01, SPMITTRNAARG.02, cca2, ips1, msr1, mss1, nfs1, slm3, tuf1

Activities in causal order:
1. ATP:3'-cytidine-cytidine-tRNA adenylyltransferase activity, enabled by cca2 [biological aspect of ancestor, direct assay: GO_REF:0000033, PMID 30528393]
   occurs in: mitochondrial matrix [GO_REF:0000111]
   part of: mitochondrial tRNA 3'-end processing [GO_REF:0000033, PMID 30528393]
   is constitutively upstream of step 4 (slm3 tRNA-uridine 2-sulfurtransferase activity) [biological aspect of ancestor, direct assay: GO_REF:0000033, PMID 30528393]

2. GTPase activity, enabled by mss1 [evidence: GO_REF:0000002]
   occurs in: mitochondrial matrix [GO_REF:0000111]
   part of: mitochondrial tRNA wobble uridine modification [GO_REF:0000024]
   directly positively regulates (+) step 5 (ips1 tRNA 5-taurinomethyluridine synthase activity)

3. cysteine desulfurase activity, enabled by nfs1 [biological aspect of ancestor, sequence orthology: GO_REF:0000024, GO_REF:0000033]
   occurs in: mitochondrial matrix [GO_REF:0000024]
   part of: mitochondrial tRNA wobble position uridine thiolation [GO_REF:0000111]
   provides input for step 4 (slm3 tRNA-uridine 2-sulfurtransferase activity) [biological aspect of ancestor, sequence orthology: GO_REF:0000024, GO_REF:0000033]

4. tRNA-uridine 2-sulfurtransferase activity, enabled by slm3 [sequence orthology: GO_REF:0000051]
   occurs in: mitochondrial matrix [GO_REF:0000111]
   part of: mitochondrial tRNA wobble position uridine thiolation [GO_REF:0000024]
   provides input for step 5 (ips1 tRNA 5-taurinomethyluridine synthase activity) [sequence orthology: GO_REF:0000051]

5. tRNA 5-taurinomethyluridine synthase activity, enabled by ips1 [sequence orthology: GO_REF:0000024]
   occurs in: mitochondrial matrix [GO_REF:0000036]
   part of: mitochondrial tRNA wobble uridine modification [GO_REF:0000033]
   is constitutively upstream of step 6 (msr1 arginine-tRNA ligase activity) [no data found: GO_REF:0000003]

6. arginine-tRNA ligase activity, enabled by msr1 [biological aspect of ancestor: GO_REF:0000033]
   input: L-argininium(1+) (located in mitochondrial matrix) [GO_REF:0000033]; SPMITTRNAARG.01; SPMITTRNAARG.02
   occurs in: mitochondrial matrix [GO_REF:0000111]
   part of: tRNA aminoacylation for protein translation [GO_REF:0000033]
   provides input for step 7 (tuf1 protein-macromolecule adaptor activity) [biological aspect of ancestor: GO_REF:0000033]

7. protein-macromolecule adaptor activity, enabled by tuf1 [author statement supported by traceable reference: PMID  28132884]
   input: alpha-aminoacyl-tRNA; mitochondrial small ribosomal subunit
   occurs in: mitochondrial matrix [GO_REF:0000024]
   part of: mitochondrial translational elongation [GO_REF:0000033, PMID 15695360]